RPS19BP1: pathway-derived functional interactions
Reactome functional interaction network. Organism: Homo sapiens.

- RPS19BP1 acts on [activation] DNAJB1, HSF1, HSPA1B, HSPA8, SIRT1.
- RPS19BP1 acts on and is inhibited (-) by [activation, inhibition] CCAR2.